Organism: Saccharolobus islandicus (strain M.14.25 / Kamchatka #1) (Sulfolobus islandicus)

Sub-pathway: heme O from protoheme
Step 1 of 1: Protoheme IX farnesyltransferase, gene ctaB (M1425_1480), UniProt C3MW09, EC 2.5.1.141
  heme b + (2E,6E)-farnesyl diphosphate + H2O = Fe(II)-heme o + diphosphate [RHEA:28070]
  Location: Cell membrane; Multi-pass membrane protein
  Function: Converts heme B (protoheme IX) to heme O by substitution of the vinyl group on carbon 2 of heme B porphyrin ring with a hydroxyethyl farnesyl side group.
  Evidence for the pathway: by sequence model

Pathway: heme O biosynthesis (porphyrin-containing compound metabolism) in Saccharolobus islandicus (strain M.14.25 / Kamchatka #1) (Sulfolobus islandicus).
